Organism: Bacillales
Source: RegPrecise 3
Regulator type: Transcription factor
Regulation mode: repressor (activator)
Genomes: Bacillus clausii KSM-K16 (9 genes); Oceanobacillus iheyensis HTE831 (11 genes); Bacillus subtilis subsp. subtilis str. 168 (18 genes); Bacillus cereus ATCC 14579 (11 genes); Geobacillus kaustophilus HTA426 (10 genes); Bacillus halodurans C-125 (12 genes); Bacillus licheniformis DSM 13 (16 genes); Bacillus pumilus SAFR-032 (14 genes); Paenibacillus sp. JDR-2 (8 genes); Bacillus amyloliquefaciens FZB42 (15 genes); Anoxybacillus flavithermus WK1 (10 genes)
Most common sites: ACGAATAAATATTCAA, ATTAATTTTTATTCAT, ATGTATTTTTATTAAA, AAGTATAAAAATTCAT, ATTTATTTTTATTCAA, ATGAATTTTTATAACT

Regulated gene orthologs, most conserved first:
- argG (Argininosuccinate synthase (EC 6.3.4.5)): 11 of 11 genomes (ABC2737, OB3129, BSU29450, BC4630, GK2757, BH3187, BLi03084, BPUM_2577, Pjdr2_5738, RBAM_026380, Aflv_0482)
- argH (Argininosuccinate lyase (EC 4.3.2.1)): 11 of 11 genomes (ABC2736, OB3128, BSU29440, BC4629, GK2756, BH3186, BLi03083, BPUM_2576, Pjdr2_5737, RBAM_026370, Aflv_0483)
- argC (N-acetyl-gamma-glutamyl-phosphate reductase (EC 1.2.1.38)): 10 of 11 genomes (ABC2558, OB1075, BSU11190, GK0790, BH2900, BLi01206, BPUM_1042, Pjdr2_5743, RBAM_011190, Aflv_2152)
- argJ (Glutamate N-acetyltransferase (EC 2.3.1.35) / N-acetylglutamate synthase (EC 2.3.1.1)): 10 of 11 genomes (ABC2557, OB1076, BSU11200, GK0791, BH2899, BLi01207, BPUM_1043, Pjdr2_5742, RBAM_011200, Aflv_2151)
- argB (Acetylglutamate kinase (EC 2.7.2.8)): 10 of 11 genomes (ABC2556, OB1077, BSU11210, GK0792, BH2898, BLi01208, BPUM_1044, Pjdr2_5741, RBAM_011210, Aflv_2150)
- argD (Acetylornithine aminotransferase (EC 2.6.1.11)): 10 of 11 genomes (ABC2555, OB1078, BSU11220, GK0793, BH2897, BLi01209, BPUM_1045, Pjdr2_5740, RBAM_011220, Aflv_2149)
- argF (Ornithine carbamoyltransferase (EC 2.1.3.3)): 10 of 11 genomes (ABC2552, OB0460, BSU11250, GK0796, BH2894, BLi01212, BPUM_1048, Pjdr2_5739, RBAM_011250, Aflv_2146)
- carA (Carbamoyl-phosphate synthase small chain (EC 6.3.5.5)): 9 of 11 genomes (ABC2554, OB1079, BSU11230, GK0794, BH2896, BLi01210, BPUM_1046, RBAM_011230, Aflv_2148)
- carB (Carbamoyl-phosphate synthase large chain (EC 6.3.5.5)): 9 of 11 genomes (ABC2553, OB1080, BSU11240, GK0795, BH2895, BLi01211, BPUM_1047, RBAM_011240, Aflv_2147)
- artP (Arginine ABC transporter, substrate-binding protein): 6 of 11 genomes (BSU23980, BC4150, BH1461, BLi02577, BPUM_2138, RBAM_022280)
- artQ (Arginine ABC transporter, permease protein): 6 of 11 genomes (BSU23970, BC4149, BH1462, BLi02575, BPUM_2137, RBAM_022270)
- artM (Arginine ABC transporter, ATP-binding protein): 6 of 11 genomes (BSU23960, BC4148, BH1463, BLi02574, BPUM_2136, RBAM_022260)
- rocD (Ornithine aminotransferase (EC 2.6.1.13)): 4 of 11 genomes (OB2287, BSU40340, BPUM_3060, RBAM_037250)
- Aflv_0223 (Acetyltransferase, GNAT family (EC 2.3.1.-)): 4 of 11 genomes (BC0849, GK3284, Pjdr2_2204, Aflv_0223)
- rocF (Arginase (EC 3.5.3.1)): 3 of 11 genomes (BSU40320, BC0185, RBAM_037230)
- rocA (Delta-1-pyrroline-5-carboxylate dehydrogenase (EC 1.5.1.12)): 2 of 11 genomes (OB1349, BSU37780)
- rocC (Arginine/ornithine permease): 2 of 11 genomes (BSU37760, BPUM_3059)
- rocE (Arginine/ornithine/gamma-aminobutyrate permease): 2 of 11 genomes (BSU40330, RBAM_037240)
- arcA (Arginine deiminase (EC 3.5.3.6)): 2 of 11 genomes (BC0406, BLi04163)
- arcB (Ornithine carbamoyltransferase (EC 2.1.3.3)): 2 of 11 genomes (BC0407, BLi04164)
- arcC (Arginine/ornithine antiporter): 2 of 11 genomes (BC0408, BLi04165)
- arcD (Carbamate kinase (EC 2.7.2.2)): 2 of 11 genomes (BC0409, BLi04166)
- rocB (Putative N-deacylase involved in arginine and ornithine utilization): 1 of 11 genomes (BSU37770)

Regulog: ArgR - Bacillales
Biological process: Arginine biosynthesis; Arginine degradation
Effector: Arginine
Regulator family: ArgR
